Alanine and Aspartate Metabolism in Escherichia coli ATCC 8739
Subsystem of iEC1349_Crooks, a genome-scale metabolic model of Escherichia coli ATCC 8739. It holds 10 reactions and 13 genes.
The model file names no subsystems; reactions are grouped by the subsystem or pathway that their identifiers have in BiGG, VMH, KEGG or MetaCyc, so a group may be only a fragment of its pathway.

reaction | equation | compartment | EC | gene rule | PMID
ALAR: Alanine racemase | L-Alanine <=> D-Alanine | cytosol | 5.1.1.1 | ECOLC_RS13060 or ECOLC_RS21370 | -
DAAD: D-Amino acid dehydrogenase | D-Alanine + Flavin adenine dinucleotide oxidized + H2O => Flavin adenine dinucleotide reduced + Ammonium + Pyruvate | cytosol | 1.4.99.1 | ECOLC_RS13065 | -
ALATA_L: L-alanine transaminase | 2-Oxoglutarate + L-Alanine <=> L-Glutamate + Pyruvate | cytosol | 2.6.1.2 | ECOLC_RS07315 or ECOLC_RS06940 | -
ASPTA: Aspartate transaminase | 2-Oxoglutarate + L-Aspartate <=> L-Glutamate + Oxaloacetate | cytosol | 2.6.1.1 | ECOLC_RS14340 | -
ASNNpp: L-asparaginase | L-Asparagine + H2O => L-Aspartate + Ammonium | periplasm | 3.5.1.38, 3.5.5.4, 3.5.1.1 | ECOLC_RS04030 | -
VPAMTr_copy2: Valine-pyruvate aminotransferase | 3-Methyl-2-oxobutanoate + L-Alanine => Pyruvate + L-Valine | cytosol | 2.6.1.66 | ECOLC_RS00740 | -
ASPT: L-aspartase | L-Aspartate => Fumarate + Ammonium | cytosol | 4.3.1.1 | ECOLC_RS20825 | -
ASNN: L-asparaginase | L-Asparagine + H2O => L-Aspartate + Ammonium | cytosol | 3.5.1.38, 3.5.5.4, 3.5.1.1 | ECOLC_RS10025 or ECOLC_RS15105 | -
ASNS1: Asparagine synthase (glutamine-hydrolysing) | L-Aspartate + ATP + L-Glutamine + H2O => AMP + L-Asparagine + L-Glutamate + H+ + Diphosphate | cytosol | 6.3.5.4 | asnB | -
ASNS2: Asparagine synthetase | L-Aspartate + ATP + Ammonium => AMP + L-Asparagine + H+ + Diphosphate | cytosol | 6.3.1.1, 6.3.5.4 | ECOLC_RS22960 | -